G1/S-specific cyclin CLN1 (CLN1, YMR199W, UniProt P20437)

Organism: Saccharomyces cerevisiae S288C
General function: regulation of cyclin-dependent protein serine/threonine kinase activity
Specific function: Essential for the control of the cell cycle at the G1/S (start) transition. Interacts with the CDC28 protein kinase to form MPF.

Gene Ontology
Function: nucleus; cytoplasm; cell division; cell cycle; cyclin-dependent protein serine/threonine kinase regulator activity; regulation of cyclin-dependent protein serine/threonine kinase activity